Erythromycin D (cpd04037) in ModelSEED biochemistry

formula C36H66NO12, charge 1, mass 704.0; SMILES CC[C@H]1OC(=O)[C@H](C)[C@@H](O[C@H]2C[C@@](C)(O)[C@@H](O)[C@H](C)O2)[C@H](C)[C@@H](O[C@@H]2O[C@H](C)C[C@H]([NH+](C)C)[C@H]2O)[C@](C)(O)C[C@@H](C)C(=O)[C@H](C)[C@@H](O)[C@H]1C; InChIKey CLQUUOKNEOQBSW-KEGKUKQHSA-O

Synonyms: erythromycin D(+1)

KEGG C06633; MetaCyc CPD-13806; ChEBI 63677

Formed in:
- Erythromycin C <=> Erythromycin D (rxn03811, EC 1.14.13.154)
- 3-O-Mycarosylerythronolide B + dTDP-alpha-D-desosamine <=> H+ + dTDP + Erythromycin D (rxn03820, EC 2.4.1.278)
- S-Adenosyl-homocysteine + H+ + Erythromycin B <=> S-Adenosyl-L-methionine + Erythromycin D (rxn03821, EC 2.1.1.254)
- H2O [inside] + ATP [inside] + Erythromycin D [inside] => ADP [inside] + Phosphate [inside] + H+ [inside] + Erythromycin D [outside] (rxn18757, EC 3.6.3.44)
Consumed in:
- NADPH + O2 + H+ + Erythromycin D => H2O + NADP + Erythromycin C (rxn39504, EC 1.14.13.154)